# PhnF regulon

Organism: Sinorhizobium meliloti 1021
Source: RegPrecise 3
Regulator type: Transcription factor
Regulation mode: repressor
Size: 8 genes in 2 operons
Method: comparative genomics reconstruction; positions are relative to the first gene's start codon

Regulated operons:
- phnG-phnH-phnI-phnJ-phnK-phnL-phnO. Site: TTGTCTAGATCAATAGACAT at -31 (score 6.2). Genes: phnG (SMb20759): Methylphosphonate degradation complex, carbon-phosphorus lyase subunit PhnG; phnH (SMb20760): Methylphosphonate degradation complex, carbon-phosphorus lyase subunit PhnH; phnI (SMb20761): Methylphosphonate degradation complex, carbon-phosphorus lyase subunit PhnI; phnJ (SMb20762): Methylphosphonate degradation complex, carbon-phosphorus lyase subunit PhnJ; phnK (SMb20763): Methylphosphonate degradation complex, carbon-phosphorus lyase subunit PhnK; phnL (SMb20764): Methylphosphonate degradation complex, carbon-phosphorus lyase subunit PhnL; phnO (SMb20765): Aminoalkylphosphonic acid N-acetyltransferase.
- phnF. Site: ATGTCTATTGATCTAGACAA at -111 (score 6.2). Genes: phnF (SM_b20758): Transcriptional regulator for phosphonate utilization, GntR family.

Biological process: Phosphonate utilization
Regulator family: GntR/Others
Regulator locus tag: SM_b20758
Regulog: PhnF - Rhizobiales
